OptFlux repository model iCyc792: Vitamin B12 metabolism
Organism: an organism that the file does not name
1 reaction and 1 gene.
The model file names no subsystems; reactions are grouped by the subsystem or pathway that their identifiers have in BiGG, VMH, KEGG or MetaCyc, so a group may be only a fragment of its pathway.

1. threonine-phosphate decarboxylase (THRPD)
   H+ + L-Threonine phosphate -> CO2 + (R)-1-Aminopropan-2-yl phosphate  (cytosol)
   Genes: PCC7424_0722